MMT2 (SGD:S000006145)
Organism: Saccharomyces cerevisiae S288C
Type: Gene Ontology causal activity model

Annotated activities:
- MMT2 acts in intracellular iron ion homeostasis [PMID 9353309]
- MMT2 has no recorded molecular function [GO_REF:0000015]
Other statements:
- MMT2 (located in mitochondrion) [PMID 14576278]